Pathway: ADP-L-glycero-beta-D-manno-heptose biosynthesis
Organism: Magnetococcus marinus (strain ATCC BAA-1437 / JCM 17883 / MC-1)

Class: Nucleotide-sugar biosynthesis

Sub-pathway: ADP-L-glycero-beta-D-manno-heptose from D-glycero-beta-D-manno-heptose 7-phosphate
Step 1 of 4: Bifunctional protein HldE, gene hldE (Mmc1_1554), UniProt A0L7X0, EC 2.7.1.167, 2.7.7.70
  D-glycero-beta-D-manno-heptose 7-phosphate + ATP = D-glycero-beta-D-manno-heptose 1,7-bisphosphate + ADP + H(+) [RHEA:27473]
  D-glycero-beta-D-manno-heptose 1-phosphate + ATP + H(+) = ADP-D-glycero-beta-D-manno-heptose + diphosphate [RHEA:27465]
  Evidence for the pathway: by sequence model
Step 3 of 4: Bifunctional protein HldE, gene hldE (Mmc1_1554), UniProt A0L7X0, EC 2.7.1.167, 2.7.7.70
  D-glycero-beta-D-manno-heptose 7-phosphate + ATP = D-glycero-beta-D-manno-heptose 1,7-bisphosphate + ADP + H(+) [RHEA:27473]
  D-glycero-beta-D-manno-heptose 1-phosphate + ATP + H(+) = ADP-D-glycero-beta-D-manno-heptose + diphosphate [RHEA:27465]
  Function: Catalyzes the phosphorylation of D-glycero-D-manno-heptose 7-phosphate at the C-1 position to selectively form D-glycero-beta-D-manno-heptose-1,7-bisphosphate.
  Function: Catalyzes the ADP transfer from ATP to D-glycero-beta-D-manno-heptose 1-phosphate, yielding ADP-D-glycero-beta-D-manno-heptose.
  Evidence for the pathway: by sequence model
